MNXR167039: reaction in the MetaNetX namespace

Reaction: 5-hydroxythiophene-2-carbonyl-CoA (MNXM1369507) + H2O (WATER) = 4-carboxy-2-thioxobutanoyl-CoA (MNXM1371334)
Mass and charge balanced.
Compounds:
- 5-hydroxythiophene-2-carbonyl-CoA (MNXM1369507; chebi:57358), C26H33N7O18P3S2, charge -5, SMILES CC(C)(COP(=O)([O-])OP(=O)([O-])OC[C@H]1O[C@@H](N2C=NC3=C2N=CN=C3N)[C@H](O)[C@@H]1OP(=O)([O-])[O-])[C@@H](O)C(=O)NCCC(=O)NCCSC(=O)C1=CC=C([O-])S1
- H2O (WATER; mnx:WATER), H2O, charge 0, SMILES [H]O[H]
- 4-carboxy-2-thioxobutanoyl-CoA (MNXM1371334; chebi:71277), C26H35N7O19P3S2, charge -5, SMILES CC(C)(COP(=O)([O-])OP(=O)([O-])OC[C@H]1O[C@@H](N2C=NC3=C2N=CN=C3N)[C@H](O)[C@@H]1OP(=O)([O-])[O-])C(O)C(=O)NCCC(=O)NCCSC(=O)C(=S)CCC(=O)[O-]

The same reaction in each source database:
- Rhea 35183: 5-hydroxythiophene-2-carbonyl-CoA + H2O = 4-carboxy-2-thioxobutanoyl-CoA
